# U32 family peptidase
KEGG ortholog K08303
Symbol: prtC, trhP
EC: 3.4.-.-

Pathways
* Epithelial cell signaling in Helicobacter pylori infection (map05120)

Functional classification
* KEGG Orthology (KO) > Brite Hierarchies > Protein families: metabolism > Peptidases and inhibitors
* Peptidases and inhibitors > Peptidases of unknown catalytic type > Family U32

Genes in model organisms
* Escherichia coli K-12 MG1655: trhP
* Bacillus subtilis subsp. subtilis 168: yrrO, yrrN
* Pseudomonas aeruginosa PAO1: PA5440

Cross-references
* COG: COG0826

References
* Sakai Y et al. Dual pathways of tRNA hydroxylation ensure efficient translation by expanding decoding capability. Nat Commun 10:2858 (2019) doi:10.1038/s41467-019-10750-8
* Zhao H et al. Functional study of gene hp0169 in Helicobacter pylori pathogenesis. Microb Pathog 104:225-231 (2017) doi:10.1016/j.micpath.2017.01.039
* Kavermann H et al. Identification and characterization of Helicobacter pylori genes essential for gastric colonization. J Exp Med 197:813-22 (2003) doi:10.1084/jem.20021531
